MNXR183284: reaction in the MetaNetX namespace

Reaction: H(+) + trans-2-chloro-4-carboxymethylenebut-2-en-1,4-olide + chloride = 2-(2,4-dichloro-5-oxo-2,5-dihydrofuryl)acetate
Mass and charge balanced.
Compounds:
- H(+) (MNXM1; mnx:PROTON), H, charge 1, SMILES [H+]
- trans-2-chloro-4-carboxymethylenebut-2-en-1,4-olide (MNXM732938; chebi:57891), C6H2ClO4, charge -1, SMILES O=C([O-])/C=C1/C=C(Cl)C(=O)O1
- chloride (MNXM735978; chebi:17996), Cl, charge -1, SMILES [Cl-]
- 2-(2,4-dichloro-5-oxo-2,5-dihydrofuryl)acetate (MNXM4268; chebi:57641), C6H3Cl2O4, charge -1, SMILES O=C([O-])CC1(Cl)C=C(Cl)C(=O)O1

The same reaction in each source database:
- ModelSEED rxn40001: 3,5-Dichloro-2,5-dihydro-2-oxofuran-5-acetate = H+ + Cl- + cis-2-Chlorodienelactone
